# hhp1

Organism: Schizosaccharomyces pombe
Source: Gene Ontology annotations (PomBase)

Targets (5):
- rec8 (SPBC29A10.14), meiotic cohesin complex kleisin subunit Rec8: target of protein serine/threonine kinase activity, direct assay, during or as part of meiotic sister chromatid arm separation, PMID 20383139; target of protein serine/threonine kinase activity, experiment, during or as part of meiotic metaphase I, meiotic sister chromatid arm separation, PMID 33888556
- sid4 (SPBC244.01c), SIN component scaffold protein Sid4: target of protein serine/threonine kinase activity, experiment, during or as part of negative regulation of septation initiation signaling, PMID 24055157
- rec11 (SPCC4E9.01c), meiotic cohesin complex STAG protein Rec11: target of protein serine/threonine kinase activity, direct assay, during or as part of meiotic prophase I, regulation of linear element assembly, PMID 25579976; target of protein serine/threonine kinase activity, mutant phenotype, PMID 25993311
- imp2 (SPBC11C11.02), F-BAR domain protein Imp2: target of protein serine/threonine kinase activity, direct assay, PMID 34402513
- hhp1 (SPBC3H7.15), serine/threonine protein kinase (CK1 family) Hhp1: target of protein tyrosine kinase activity, direct assay, PMID 7803855

Regulator gene: SPBC3H7.15, serine/threonine protein kinase (CK1 family) Hhp1
